Organism: Rattus norvegicus

Receptors in cell-cell communication lists:
Mchr1 (Melanin-concentrating hormone receptor 1): listed by ConnectomeDB2025; PMID 10421367, 10421368, 11375253, 11478907, 11839762

Ligand: Pmch
Protein name: Pro-MCH